Glycolysis in Thermococcus litoralis (strain ATCC 51850 / DSM 5473 / JCM 8560 / NS-C)

Class: Carbohydrate degradation

Member: ADP-dependent glucose/glucosamine kinase, gene glkA, UniProt Q7M537, EC 2.7.1.-, 2.7.1.147
  D-glucose + ADP = D-glucose 6-phosphate + AMP + H(+) [RHEA:11460] PMID:11098152, PMID:23818958
  D-glucosamine + ADP = D-glucosamine 6-phosphate + AMP + H(+) [RHEA:62084] PMID:11098152
  Cofactors: Mg(2+)
  Location: Cytoplasm
  Evidence for the pathway: by sequence model

Sub-pathway: pyruvate from D-glyceraldehyde 3-phosphate
Step 5 of 5: Pyruvate kinase, gene pki, UniProt Q56301, EC 2.7.1.40
  pyruvate + ATP = phosphoenolpyruvate + ADP + H(+) [RHEA:18157]
  Cofactors: a divalent metal cation
